A compound

Properties
* Formula: C13H11Cl2NO5
* Exact mass: 331.0014
* Mol weight: 332.13

Classification
* Pesticides > Pesticides > Fungicides > Dicarboximide fungicides

This compound is Chlozolinate.
KEGG compound C10979
Also called: Dichlozolinate

Cross-references
* CAS: 84332-86-5
* PubChem: 13162
* ChEBI: 3656
* J-GLOBAL: J20.646F
